Organism: Homo sapiens

Regulation collected from pathway and interaction resources:
CTNNB1 (Catenin beta-1) activates (majority of sources) or inhibits [this gene product] [BioGRID, CA1, CancerCellMap, Cui2007, DIP, HINT, HPRD, InnateDB, IntAct, KEGG, KEGG-MEDICUS, Lit-BM-17, NetPath, SIGNOR, SPIKE, SignaLink3, Wang; PMID 11751639, 12748295, 15728254, 18296023, 37371581, 37566052, 8757136, 8892228, 12556497, 9065403, 17517646, 18077326, 10890911, 12077367, 15525529, 15684397, 15768032, 16510874, 16510875, 20123964, 21743491, 29540185, 9419974, 11835406, 16204248, 15735151, 21078818, 23151663, 17143293, 14638683, 21071413, 23331499]
NLK (Serine/threonine-protein kinase NLK) inhibits (majority of sources) or activates [this gene product] [ACSN, BioGRID, CancerCellMap, Cui2007, HINT, HPRD, HPRD-phos, KEGG, NetPath, PhosphoNetworks, PhosphoPoint, PhosphoSite, Reactome, SIGNOR, SPIKE, SignaLink3, Sparser, Wang, iPTMnet, phosphoELM; PMID 11274345, 14960582, 18855897, 20194509, 12556497, 12901858, 12482967, 26588989, 22373574, 24816797, 33291655, 16714285, 19623618, 23331499]
CSNK2A1 (Casein kinase II subunit alpha) activates [this gene product] [PhosphoSite, SIGNOR, SignaLink3, iPTMnet; PMID 17113388, 15747065, 19623618, 2861485, 23331499]
SMAD3 (SMAD family member 3) activates [this gene product] [Cui2007, HINT, HPRD, NetPath, SPIKE, SignaLink3, Wang; PMID 10890911, 15750622, 18988627, 21071413, 23331499]
NOTCH1 (Neurogenic locus notch homolog protein 1) activates [this gene product] [Cui2007, HPRD, NetPath, SPIKE, SignaLink3, Wang; PMID 11604490, 16713569, 18988627, 23331499]
SMAD2 (SMAD family member 2) activates [this gene product] [CancerCellMap, Cui2007, HPRD, NetPath, SPIKE, SignaLink3, Wang; PMID 10890911, 18988627, 21071413, 23331499]
SMAD4 (SMAD family member 4) activates [this gene product] [CancerCellMap, Cui2007, HPRD, KEGG, NetPath, SPIKE, SignaLink3, Wang; PMID 10890911, 18988627, 21071413, 23331499]
TLE1 (Transducin-like enhancer protein 1) activates or inhibits [this gene product] [Cui2007, HINT, HPRD, Lit-BM-17, SIGNOR, SPIKE, Wang; PMID 15768032, 9751710, 19460168, 17145710]
CSNK1D (Casein kinase I isoform delta) inhibits [this gene product] [ACSN, SIGNOR; PMID 15327769, 15747065]
CSNK1A1 (Casein kinase I isoform alpha) inhibits (majority of sources) or activates [this gene product] [SPIKE, Wang; PMID 15747065]
CSNK1E (Casein kinase I isoform epsilon) inhibits [this gene product] [SIGNOR; PMID 15747065]
CSNK2A1+CSNK2B complex activates [this gene product] [SPIKE; PMID 15747065]
DACT1 (Dapper homolog 1) inhibits [this gene product] [SPIKE; PMID 18936100]
MYC (Myc proto-oncogene protein) activates [this gene product] [SPIKE; PMID 17093053]
PAX3 (Paired box protein Pax-3) activates [this gene product] [SIGNOR; PMID 20006729]
PIAS4 (E3 SUMO-protein ligase PIAS4) inhibits (majority of sources) or activates [this gene product] [Cui2007, HPRD, Lit-BM-17, SPIKE, Wang; PMID 11731474]
PITX2 (Pituitary homeobox 2) activates [this gene product] [HPRD, InnateDB, Wang; PMID 15728254]
RNF138 (E3 ubiquitin-protein ligase RNF138) inhibits [this gene product] [SIGNOR; PMID 16714285]
TCF7 (Transcription factor 7) activates [this gene product] [CA1, Cui2007, Wang; PMID 12032083]
TLE2 (Transducin-like enhancer protein 2) inhibits [this gene product] [SIGNOR; PMID 19460168]
Signalling regulators without a cited paper, each inhibits [this gene product]: CTBP1, SOX17 [KEGG, Wang]; CTBP2, HIPK2 [Wang]; CTNND2, TLE7 [KEGG]
Signalling regulators without a cited paper, each activates [this gene product]: FZD1, LRP6, TCF7L2, TGFB1, WNT1 [Wang]; HDAC9, NR5A1 [Cui2007, Wang]; JUP [KEGG, Wang]
CTNNB1 (Catenin beta-1) induces transcription of [this gene product] [NTNU.Curated, Pavlidis2021, TFactS; PMID 11326276, 15473860, 15728254, 17335794, 17785445]
TCF7L2 (Transcription factor 7-like 2) induces transcription of [this gene product] [IntAct, NTNU.Curated, TFactS, DoRothEA confidence A; PMID 11326276, 15473860, 17335794, 20802155]
PITX2 (Pituitary homeobox 2) induces transcription of [this gene product] [ExTRI, NTNU.Curated, TRRUST, DoRothEA confidence D; PMID 15728254, 17785445, 20816801]
TCF7 (Transcription factor 7) induces transcription of [this gene product] [ARACNe-GTEx, TFactS, DoRothEA confidence A; PMID 11326276, 15473860, 17335794]
[this gene product] ([this gene product]) induces transcription of [this gene product] [ExTRI, JASPAR, NTNU.Curated, ReMap, RegNetwork, TRED, DoRothEA confidence B; PMID 15728254, 24394665]
RUNX2 (Runt-related transcription factor 2) induces transcription of [this gene product] [ExTRI, NTNU.Curated, Pavlidis2021; PMID 19650108, 20890621]
TCF4 (Transcription factor 4) induces transcription of [this gene product] [GEREDB, Pavlidis2021; PMID 17335794, 20802155]
AR (Androgen receptor) regulates transcription of [this gene product] [HTRIdb; PMID 20610535]
ERG (Transcriptional regulator ERG) induces transcription of [this gene product] [Pavlidis2021; PMID 23913826]
FOXP3 (Forkhead box protein P3) regulates transcription of [this gene product] [HTRIdb; PMID 20554955]
LMO2 (Rhombotin-2) represses transcription of [this gene product] [TRRUST; PMID 22517897]
MEF2C (Myocyte-specific enhancer factor 2C) represses transcription of [this gene product] [Pavlidis2021; PMID 22161640]
PAX5 (Paired box protein Pax-5) induces transcription of [this gene product] [ExTRI, NTNU.Curated, TRRUST, DoRothEA confidence D; PMID 9545244]
SATB2 (DNA-binding protein SATB2) induces transcription of [this gene product] [Pavlidis2021; PMID 28167342]
SOX17 (Transcription factor SOX-17) represses transcription of [this gene product] [ExTRI, NTNU.Curated; PMID 20802155]
SOX2 (Transcription factor SOX-2) represses transcription of [this gene product] [ExTRI, NTNU.Curated; PMID 24487391]
SOX9 (Transcription factor SOX-9) induces transcription of [this gene product] [Pavlidis2021; PMID 26525672]
STAT5A (Signal transducer and activator of transcription 5A) represses transcription of [this gene product] [ExTRI, NTNU.Curated; PMID 24394665]
TLE5 (TLE family member 5) induces transcription of [this gene product] [TRRUST; PMID 20676368]
WNT3A (Protein Wnt-3a) represses transcription of [this gene product] [Pavlidis2021; PMID 19650108]
YY1 (Transcriptional repressor protein YY1) represses transcription of [this gene product] [ExTRI, NTNU.Curated; PMID 20525792]
ZBTB16 (Zinc finger and BTB domain-containing protein 16) induces transcription of [this gene product] [Pavlidis2021, TRRUST, DoRothEA confidence D; PMID 19723763]
Transcription factors without a cited paper, each regulates transcription of [this gene product]: MITF [KEGG, PAZAR, DoRothEA confidence D]
hsa-miR-34a targets the mRNA of [this gene product] [miRTarBase, ncRDeathDB; PMID 25587085, 28098757, 21211043]
hsa-miR-34a* targets the mRNA of [this gene product] [miRTarBase, ncRDeathDB; PMID 36611960, 21211043]
hsa-let-7i* targets the mRNA of [this gene product] [miRTarBase; PMID 31753039]
hsa-miR-218 targets the mRNA of [this gene product] [miRTarBase; PMID 22766851]
hsa-miR-34c-3p targets the mRNA of [this gene product] [miRTarBase; PMID 22421157]
hsa-miR-449 targets the mRNA of [this gene product] [miRTarBase; PMID 22769578]
Phosphorylation at Ser42 by CSNK2A1 [PhosphoSite]
Phosphorylation at Ser61 by CSNK2A1 [PhosphoSite]
Phosphorylation at Ser132 by NLK [PhosphoNetworks, PhosphoSite]
Phosphorylation at Thr155 by NLK [HPRD, KEA, PhosphoNetworks, PhosphoSite, Reactome, SIGNOR, Sparser, phosphoELM; PMID 12556497, 24816797, 33291655]
Phosphorylation at Ser166 by NLK [HPRD, KEA, PhosphoNetworks, PhosphoSite, Reactome, SIGNOR, Sparser, phosphoELM; PMID 12556497, 33291655]
Phosphorylation at Ser200 by NLK [PhosphoSite]
Phosphorylation at Thr265 by NLK [PhosphoSite]
Binding partners, no direction known: CREBBP [KEGG, Wang]; EP300 [HPRD, Wang; PMID 12446687]; EPS8 [Cui2007, Wang]; FOSL1 [KEGG]; JUN [KEGG]; KPNA1 [HPRD, SPIKE; PMID 8631802, 16713569]; MYB [InnateDB, Wang; PMID 21795403]; PPARD [KEGG]; RUVBL1 [KEGG, Wang]; SMAD7 [InnateDB, NetPath; PMID 15684397]; SUMO1 [Cui2007, SPIKE, Wang; PMID 11731474]; SUMO2 [Cui2007, HPRD, SPIKE, Wang; PMID 11731474]

Intercellular roles and location: intracellular
SIGNOR pathways: Colorectal Carcinoma; GPCR_CRC; GPCR_HCC; Hepatocellular Tumor; WNT Signaling
NetPath pathways: Notch; Transforming growth factor beta (TGF-beta) receptor; Wnt
SignaLink pathways: WNT

Target: LEF1
Identifier: Q9UJU2
Protein name: Lymphoid enhancer-binding factor 1